Target: hsa-miR-380-5p
Organism: Homo sapiens
Identifier: MIMAT0000734

Regulation collected from pathway and interaction resources:
- HNF4A (Hepatocyte nuclear factor 4-alpha) induces transcription of hsa-miR-380-5p [TransmiR; PMID 23775631]